EC 1.1.98.6: ribonucleoside-triphosphate reductase (formate) (BRENDA)
Reaction: ribonucleoside 5'-triphosphate + formate = 2'-deoxyribonucleoside 5'-triphosphate + CO2 + H2O
Class: Oxidoreductases > Acting on the CH-OH group of donors > With other, known, physiological acceptors
Synonyms: anaerobic ribonucleoside-triphosphate reductase, anaerobic ribonucleotide reductase, class III ribonucleoside-triphosphate reductase, nrdD
BRENDA pathways: purine metabolism; pyrimidine metabolism
MetaCyc pathways: adenosine deoxyribonucleotides de novo biosynthesis II; guanosine deoxyribonucleotides de novo biosynthesis II; pyrimidine deoxyribonucleotides de novo biosynthesis II; superpathway of pyrimidine deoxyribonucleotides de novo biosynthesis (E. coli)

Protein:
- Escherichia coli [Eliasson 1995, Wei 2014, Eliasson 1992, Mulliez 1993, Eliasson 1994, Ollagnier 1996, Ollagnier 1997, Cho 2001]
- A0A0H3KJ34; Staphylococcus aureus, Staphylococcus aureus Newman [Kirdis 2007]
- nrdD (P07071); Tequatrovirus T4 [Logan 2003, Olcott 1998, Andersson 2000a, Andersson 2000b]
- nrdD (P28903); Escherichia coli [Logan 2003, Mulliez 1999, Eliasson 1990, Mulliez 1995]
- nrdD (Q9ZAX6); Lactococcus cremoris [Torrents 2001]

Substrates and products:
- activation of enzyme involves generation of a specific amino acid free radical that is dependent on a reduced Fe-S cluster and S-adenosylmethionine; Escherichia coli [Mulliez 1993]
- no significant UTP reduction under the conditions used; Tequatrovirus T4 [Andersson 2000a]
- no substrate: CDP; Lactococcus cremoris [Torrents 2001]
- reaction with CTP (substrate) and ATP (allosteric effector) in the absence of formate leads to loss of the glycyl radical concomitant with stoichiometric formation of a new radical species and a trapped cytidine derivative that can break down to cytosine. Addition of formate to the new species results in recovery of 80% of the glycly radical and reduction of the cytidine derivative, proposed to be 3'-keto-deoxycytidine, to dCTP and a small amount of cytosine. The structure of the new radical is a thiosulfuranyl [RSSR2] radical, composed of a cysteine thiyl radical stabilized by an interaction with a methionine residue; Escherichia coli [Wei 2014]
- the enzyme reduces ribonucleotides at a low basal rate. Reduction is stimulated up to 10fold by an appropriate modulator (dGTP for ATP reduction, ATP for CTP and UTP reduction, and dlTP for GTP reduction). The enzyme has one class of sites that binds ATP and dATP and regulates pyrimidine ribonucleotide reduction, and another class that binds dATP, dGTP, and dTTP and regulates purine ribonucleotide reduction; Escherichia coli [Eliasson 1994]
- ATP + formate -> dATP + CO2 + H2O; Escherichia coli, Tequatrovirus T4, Lactococcus cremoris [Eliasson 1994, Andersson 2000a, Torrents 2001]
- CTP + formate -> dCTP + CO2 + H2O; Escherichia coli, Tequatrovirus T4 [Eliasson 1994, Andersson 2000a]
- CTP + formate -> dCTP + CO2 + H2O (product: reaction requires both proteins NrdD and NrdG and occurs in two strictly anaerobic steps. During the first step NrdD is activated by S-adenosylmethionine and deazaflavin plus light in a time-dependent reaction. In the second step the actual reduction of CTP by activated NrdD requires dithiothreitol, formate, KCl, and ATP); Lactococcus cremoris [Torrents 2001]
- GTP + formate -> dGTP + CO2 + H2O; Escherichia coli, Tequatrovirus T4, Lactococcus cremoris [Eliasson 1994, Andersson 2000a, Torrents 2001]
- ribonucleoside 5'-triphosphate + formate -> 2'-deoxyribonucleoside 5'-triphosphate + CO2 + H2O; Escherichia coli [Eliasson 1995, Wei 2014, Eliasson 1992]
- ribonucleoside 5'-triphosphate + formate -> 2'-deoxyribonucleoside 5'-triphosphate + CO2 + H2O (product: in its active form, the enzyme contains an iron-sulfur center and an oxygen-sensitive glycyl radical (Gly681). The radical is generated in the inactive protein from S-adenosylmethionine by an auxiliary enzyme system. During catalysis, formate is stoichiometrically oxidized to CO2, and isotope from [3H]formate appears in water); Escherichia coli [Mulliez 1995]
- the enzyme displays two nucleotide-binding sites. One site exhibits half-maximal saturation at approximately 5 mM 8-azidoadenosine 5'-triphosphate, whereas the other site requires 45 microM. The higher affinity site corresponds to residues 289-291 and the other site to the region to residues 147-160. Photoinsertion of 8-azidoadenosine 5'-triphosphate into the site corresponding to residues 147-160 is almost completely abolished when 100 mM dATP, dGTP, or dTTP is included in the photolabeling reaction mixture, whereas 100 mM ATP, GTP, CTP, or dCTP have virtually no effect; products: (not stated); Tequatrovirus T4 [Olcott 1998]
- TTP + formate -> dTTP + CO2 + H2O; Tequatrovirus T4 [Andersson 2000a]
- UTP + formate -> dUTP + CO2 + H2O; Escherichia coli [Eliasson 1994]

Cofactors:
- [4Fe-4S]-center (S-adenosyl-L-methionine is directly reduced by the Fe-S center of the small subunits during the activation of the enzyme); Escherichia coli [Ollagnier 1997]
- [4Fe-4S]-center (the 17.5-kDa subunit contains a 4Fe-4S cluster that joins two peptides in a 35-kDa small homodimer (beta2)); Escherichia coli [Ollagnier 1996]
- [4Fe-4S]-center (the [4Fe-4S]+ form is extremely sensitive to oxygen and converted to [4Fe-4S]2+, [3Fe-4S]+/0, and to the stable [2Fe-2S]2+ form. The oxidized protein retains full activity. The [2Fe-2S] form of the protein can be converted into a [3Fe-4S] form during chromatography on dATP-Sepharose); Escherichia coli [Mulliez 1999]
- iron-sulfur centre (activation of enzyme involves generation of a specific amino acid free radical that is dependent on a reduced Fe-S cluster and S-adenosylmethionine); Escherichia coli [Mulliez 1993]
- S-adenosyl-L-methionine (S-adenosyl-L-methionine is directly reduced by the Fe-S center of the small subunits during the activation of the enzyme, resulting in methionine and glycyl radical formation. S-adenosyl-L-methionine binds to the small subunits with a Kd of 10 microM and a 1:1 stoichiometry. Dithiothreitol triggers the cleavage of S-adenosyl-L-methionine, leading glycyl radical formation. 3 methionines are formed per mol of protein); Escherichia coli [Ollagnier 1997]
- S-adenosyl-L-methionine (S-adenosylmethionine together with a metal participates in the generation of the radical required for the reduction of carbon 2' of the ribosyl moiety of CTP); Escherichia coli [Eliasson 1990]
- S-adenosyl-L-methionine (activation of enzyme involves generation of a specific amino acid free radical that is dependent on a reduced Fe-S cluster and S-adenosylmethionine); Escherichia coli [Mulliez 1993]

Metals and ions:
- iron-sulfur center (in its active form, the enzyme contains an iron-sulfur center and an oxygen-sensitive glycyl radical (Gly681)); Escherichia coli [Mulliez 1995]
- Zn (C-terminal region contains a Zn(Cys)4 center. Residues Cys543, Cys546, Cys561, and Cys564 coordinate the metal ion tetrahedrally); Tequatrovirus T4 [Logan 2003]
- Zn2+ (C-terminal region contains a Zn(Cys)4 center); Escherichia coli [Logan 2003]

Activators (+):
- allosteric effectors bind to two separate sites on NrdD, one binding dATP, dGTP, and dTTP and the other binding dATP and ATP. The two sites show an unusually high degree of cooperativity with complex interactions between effectors and a fine-tuning of their physiological effects; Lactococcus cremoris [Torrents 2001]
- enzyme has a single type of allosteric site to which dGTP, dTTP, dATP, and ATP bind competitively; Tequatrovirus T4 [Andersson 2000a]
- ATP (1.5 mM, 500fold increase in reduction rate of CTP, 2.5fold increase for GTP); Lactococcus cremoris [Torrents 2001]
- ATP (positive effector for CTP reduction); Tequatrovirus T4 [Andersson 2000a]
- ATP (strong stimulation); Escherichia coli [Eliasson 1992]
- dATP (positive effector for CTP reduction); Tequatrovirus T4 [Andersson 2000a]
- dGTP (1.5 mM, 20fold increase in reduction rate of ATP); Lactococcus cremoris [Torrents 2001]
- dGTP (positive effector for ATP reduction); Tequatrovirus T4 [Andersson 2000a]
- dTTP (1.5 mM, 3fold increase in reduction rate of GTP); Lactococcus cremoris [Torrents 2001]
- dTTP (positive effector for GTP reduction); Tequatrovirus T4 [Andersson 2000a]

Inhibitors (-):
- bathophenanthroline (0.02 mM, 97% inhibition); Escherichia coli [Eliasson 1992]
- Co2+ (0.02 mM, 75% inhibition); Escherichia coli [Eliasson 1992]
- dATP; Escherichia coli [Eliasson 1994]
- desferal (0.02 mM, 96% inhibition); Escherichia coli [Eliasson 1992]
- dTTP; Escherichia coli [Eliasson 1994]
- EDTA (0.1 mM, 96% inhibition); Escherichia coli [Eliasson 1992]
- ferrozin (0.1 mM, 72% inhibition); Escherichia coli [Eliasson 1992]

Ki:
- 0.012 mM for dATP (substrate ATP, pH not specified in the publication, temperature not specified in the publication); Escherichia coli [Eliasson 1994]
- 0.05 mM for dTTP (substrate GTP, pH not specified in the publication, temperature not specified in the publication); Escherichia coli [Eliasson 1994]

KM:
- 0.05 mM for CTP (presence of ATP, pH not specified in the publication, temperature not specified in the publication); Escherichia coli [Eliasson 1994]
- 0.06 mM for GTP (presence of dTTP, pH not specified in the publication, temperature not specified in the publication); Escherichia coli [Eliasson 1994]
- 0.4 mM for GTP (presence of dTTP, pH not specified in the publication, temperature not specified in the publication); Escherichia coli [Eliasson 1994]
- 0.5 mM for CTP (presence of ATP, pH not specified in the publication, temperature not specified in the publication); Escherichia coli [Eliasson 1994]
- 1 mM for UTP (presence of ATP, pH not specified in the publication, temperature not specified in the publication); Escherichia coli [Eliasson 1994]
- 4 mM for ATP (presence of dGTP, pH not specified in the publication, temperature not specified in the publication); Escherichia coli [Eliasson 1994]

Specific activity:
- 10.5 µmol/min/mg (mutant N78D, pH 8.0, temperature not specified in the publication); Tequatrovirus T4 [Andersson 2000a]
- 11.8 µmol/min/mg (mutant N78C, pH 8.0, temperature not specified in the publication); Tequatrovirus T4 [Andersson 2000a]
- 1155 µmol/min/mg (wild-type, pH 8.0, temperature not specified in the publication); Tequatrovirus T4 [Andersson 2000a]
- 207 µmol/min/mg (mutant N311A, pH 8.0, temperature not specified in the publication); Tequatrovirus T4 [Andersson 2000a]
- 260 µmol/min/mg (pH 8.5, 22°C); Escherichia coli [Eliasson 1992]
- 3.6 µmol/min/mg (mutant N78A/N311A, pH 8.0, temperature not specified in the publication); Tequatrovirus T4 [Andersson 2000a]
- 370 µmol/min/mg (substrate CTP, pH not specified in the publication, temperature not specified in the publication); Tequatrovirus T4 [Andersson 2000a]
- 5.6 µmol/min/mg (mutant N311C, pH 8.0, temperature not specified in the publication); Tequatrovirus T4 [Andersson 2000a]
- 575 µmol/min/mg (substrate CTP, presence of ATP, pH not specified in the publication, temperature not specified in the publication); Tequatrovirus T4 [Andersson 2000a]
- 730 µmol/min/mg (substrate CTP, presence of dATP, pH not specified in the publication, temperature not specified in the publication); Tequatrovirus T4 [Andersson 2000a]
- 87.6 µmol/min/mg (mutant N78A, pH 8.0, temperature not specified in the publication); Tequatrovirus T4 [Andersson 2000a]

Function:
- physiological function (during the reduction of ribonucleotides with [3H]formate tritium appears in water and not in the product deoxyribonucleotide. In D2O, deuterium replaces the OH-group at carbon-2' with retention of configuration. Class I, II and class III enzymes catalyze identical reactions. Members of the three classes of reductases apparently use the same chemical mechanism in spite of having completely different protein structures); Escherichia coli [Eliasson 1995]
- physiological function (protein NrdD contains catalytic and allosteric sites and, in its active form, a stable glycyl radical. This radical is generated by NrdG with its [4Fe-4S] cluster and S-adenosylmethionine. NrdD and NrdG anaerobically form a tight alpha2beta2 complex. NrdD alone catalyzes the reduction of CTP with formate as the electron donor and ATP as the allosteric effector. The reaction requires Mg+ and is stimulated by K+ but not by dithiothreitol. NrdD is the actual reductase, and NrdG is an activase); Lactococcus cremoris [Torrents 2001]
- physiological function (proteins NrdG and NrdD together catalyze the reduction of ribonucleoside triphosphates to the corresponding deoxyribonucleotides in the presence of S-adenosylmethionine, reduced flavodoxin or reduced deazaflavin, potassium ions, dithiothreitol, and formate. A [4Fe-4S] cluster is present in reduced NrdG and a glycyl radical in activated NrdD. The two polypeptides of NrdD and the proteins in the NrdD-NrdG complex are only loosely associated. NrdDG is required for strict anaerobic growth of Lactococcus lactis); Lactococcus cremoris [Torrents 2001]
- physiological function (the enzyme is the actual ribonucleoside triphosphate reductase in the oxygen-sensitive ribonucleoside triphosphate reductase system. The reaction requires an auxiliary protein dA1 of 29000 Da, S-adenosylmethionine, NADPH (with NADH as a less active substitute), dithinthreitol, and magnesium ions, and is strongly stimulated by ATP); Escherichia coli [Eliasson 1992]

Variants:
- C260S (activity comparable to wild-type, mutant is able to undergo truncation at the site of the glycyl radical when the radical-containing enzyme is exposed to oxygen); Tequatrovirus T4 [Andersson 2000b]
- C290S (residue participates in the reaction mechanism by forming a transient thiyl radical. Mutant is able to undergo truncation at the site of the glycyl radical when the radical-containing enzyme is exposed to oxygen); Tequatrovirus T4 [Andersson 2000b]
- C290S mutation in conserved residua, less than 10% of wild-type activity; Tequatrovirus T4 [Olcott 1998]
- C453S (activity comparable to wild-type, mutant is able to undergo truncation at the site of the glycyl radical when the radical-containing enzyme is exposed to oxygen); Tequatrovirus T4 [Andersson 2000b]
- C543S (residue is essential for formation of the glycyl radical); Tequatrovirus T4 [Andersson 2000b]
- C546S (residue is essential for formation of the glycyl radical); Tequatrovirus T4 [Andersson 2000b]
- C561S (residue is essential for formation of the glycyl radical); Tequatrovirus T4 [Andersson 2000b]
- C564S (residue is essential for formation of the glycyl radical); Tequatrovirus T4 [Andersson 2000b]
- C579S (mutant is able to undergo truncation at the site of the glycyl radical when the radical-containing enzyme is exposed to oxygen); Tequatrovirus T4 [Andersson 2000b]
- C644A (mutation in a residue of the Zn(Cys)4 center, almost complete loss of activity due to inability to generate the catalytically essential glycyl radical); Escherichia coli [Logan 2003]
- C647A (mutation in a residue of the Zn(Cys)4 center, almost complete loss of activity due to inability to generate the catalytically essential glycyl radical); Escherichia coli [Logan 2003]
- C662A (mutation in a residue of the Zn(Cys)4 center, almost complete loss of activity due to inability to generate the catalytically essential glycyl radical); Escherichia coli [Logan 2003]
- C665A (mutation in a residue of the Zn(Cys)4 center, almost complete loss of activity due to inability to generate the catalytically essential glycyl radical); Escherichia coli [Logan 2003]
- C79S (residue participates in the actual reduction of the substrate. Mutant is able to undergo truncation at the site of the glycyl radical when the radical-containing enzyme is exposed to oxygen); Tequatrovirus T4 [Andersson 2000b]
- G580A (oxygen-dependent cleavage is not possible in this mutant since no radical can be formed at Ala580); Tequatrovirus T4 [Andersson 2000b]
- N311A (about 20% of wild-type activtiy); Tequatrovirus T4 [Andersson 2000a]
- N311C (less than 1% of wild-type activtiy); Tequatrovirus T4 [Andersson 2000a]
- N78A (less than 10% of wild-type activtiy); Tequatrovirus T4 [Andersson 2000a]
- N78A/N311A (less than 1% of wild-type activtiy); Tequatrovirus T4 [Andersson 2000a]
- N78C (1% of wild-type activtiy); Tequatrovirus T4 [Andersson 2000a]
- N78D (1% of wild-type activtiy); Tequatrovirus T4 [Andersson 2000a]

Subunits:
- occurence of a degradation product named beta2 of 74000 Da; Escherichia coli [Eliasson 1992]
- the large and the small proteins form a tight complex with 1:1 stoichiometry. The anaerobic reductase thus has an alpha2beta2 structure; Escherichia coli [Ollagnier 1996]
- x * 84100, calculated, x * 74000 and x * 84000, due to truncation of protein at the site of the glycyl radical, SDS-PAGE; Lactococcus cremoris [Torrents 2001]
- dimer (2 * 77000, SDS-PAGE); Escherichia coli [Eliasson 1992]
- heterotetramer (2 * 17500, small subunit alpha, plus 2 * 80000, large subunit beta); Escherichia coli [Ollagnier 1996]

Molecular weight:
- 145000 Da (gel filtration); Escherichia coli [Eliasson 1992]
- 17500 Da; Escherichia coli [Ollagnier 1996]
- 77000 Da (2 * 77000, SDS-PAGE); Escherichia coli [Eliasson 1992]
- 80000 Da; Escherichia coli [Ollagnier 1996]
- 84100 Da; Lactococcus cremoris [Torrents 2001]

Crystal structure:
- C-terminal region contains a Zn(Cys)4 center structurally related to the zinc ribbon motif and to rubredoxin and rubrerythrin. Residues Cys543, Cys546, Cys561, and Cys564 coordinate the metal ion tetrahedrally; Tequatrovirus T4 [Logan 2003]
- quantum chemical calculation of reaction mechanism. Carbon dioxide is formed from formate, which is present as a cofactor. The formate first forms a formyl radical. The next step, where the formyl radical protonates the 3'-keto group of the substrate, is rate limiting with a calculated total barrier of 19.9 kcal/mol, in reasonable agreement with the experimental rate-limiting barrier of 17 kcal/mol. Zero-point and entropy effects are quite significant in lowering the barrier; Escherichia coli [Cho 2001]

Cloning:
- expression in Escherichia coli; Escherichia coli, Tequatrovirus T4, Lactococcus cremoris [Wei 2014, Ollagnier 1996, Olcott 1998, Torrents 2001]

Application:
- medicine (ribonucleotide reductase class III is a virulence determinant in the pathogenesis of staphylococcal arthritis. Mice inoculated with the wild-type strain display significantly more severe arthritis, with significantly more synovitis and destruction of the bone and cartilage versus mice inoculated with a NrdDG mutant strain. The persistence of bacteria in the kidneys is significantly more pronounced in the group inoculated with the wild-type strain); Staphylococcus aureus [Kirdis 2007]

Names used:
- anaerobic ribonucleoside-triphosphate reductase; Escherichia coli [Mulliez 1999]
- anaerobic ribonucleotide reductase; Lactococcus cremoris [Torrents 2001]
- class III ribonucleoside-triphosphate reductase; Escherichia coli [Eliasson 1995]
- nrdD; Tequatrovirus T4, Lactococcus cremoris, Staphylococcus aureus [Olcott 1998, Torrents 2001, Kirdis 2007]

References:
[Logan 2003] Logan, D.T.; Mulliez, E.; Larsson, K.M.; Bodevin, S.; Atta, M.; Garnaud, P.E.; Sj๖berg, B.M.; Fontecave, M. A metal-binding site in the catalytic subunit of anaerobic ribonucleotide reductase (2003), Proc. Natl. Acad. Sci. USA, 100, 3826-3831.
[Eliasson 1995] Eliasson, R.; Reichard, P.; Mulliez, E.; Ollagnier, S.; Fontecave, M.; Liepinsh, E.; Otting, G. The mechanism of the anaerobic Escherichia coli ribonucleotide reductase investigated with nuclear magnetic resonance spectroscopy (1995), Biochem. Biophys. Res. Commun., 214, 28-35.
[Wei 2014] Wei, Y.; Mathies, G.; Yokoyama, K.; Chen, J.; Griffin, R.; Stubbe, J. A chemically competent thiosulfuranyl radical on the Escherichia coli class III ribonucleotide reductase (2014), J. Am. Chem. Soc., 136, 9001-9013.
[Eliasson 1992] Eliasson, R.; Pontis, E.; Fontecave, M.; Gerez, C.; Harder, J.; Joernvall, H.; Krook, M.; Reichard, P. Characterization of components of the anaerobic ribonucleotide reductase system from Escherichia coli (1992), J. Biol. Chem., 267, 25541-25547.
[Mulliez 1993] Mulliez, E.; Fontecave, M.; Gaillard, J.; Reichard, P. An iron-sulfur center and a free radical in the active anaerobic ribonucleotide reductase of Escherichia coli (1993), J. Biol. Chem., 268, 2296-2299.
[Eliasson 1994] Eliasson, R.; Pontis, E.; Sun, X.; Reichard, P. Allosteric control of the substrate specificity of the anaerobic ribonucleotide reductase from Escherichia coli (1994), J. Biol. Chem., 269, 26052-26057.
[Ollagnier 1996] Ollagnier, S.; Mulliez, E.; Gaillard, J.; Eliasson, R.; Fontecave, M.; Reichard, P. The anaerobic Escherichia coli ribonucleotide reductase. Subunit structure and iron sulfur center (1996), J. Biol. Chem., 271, 9410-9416.
[Ollagnier 1997] Ollagnier, S.; Mulliez, E.; Schmidt, P.P.; Eliasson, R.; Gaillard, J.; Deronzier, C.; Bergman, T.; Graeslund, A.; Reichard, P.; Fontecave, M. Activation of the anaerobic ribonucleotide reductase from Escherichia coli. The essential role of the iron-sulfur center for S-adenosylmethionine reduction (1997), J. Biol. Chem., 272, 24216-24223.
[Olcott 1998] Olcott, M.C.; Andersson, J.; Sjoeberg, B.M. Localization and characterization of two nucleotide-binding sites on the anaerobic ribonucleotide reductase from bacteriophage T4 (1998), J. Biol. Chem., 273, 24853-24860.
[Andersson 2000a] Andersson, J.; Westman, M.; Hofer, A.; Sjoberg, B.M. Allosteric regulation of the class III anaerobic ribonucleotide reductase from bacteriophage T4 (2000), J. Biol. Chem., 275, 19443-19448.
[Andersson 2000b] Andersson, J.; Westman, M.; Sahlin, M.; Sjoberg, B.M. Cysteines involved in radical generation and catalysis of class III anaerobic ribonucleotide reductase. A protein engineering study of bacteriophage T4 NrdD (2000), J. Biol. Chem., 275, 19449-19455.
[Torrents 2001] Torrents, E.; Eliasson, R.; Wolpher, H.; Graeslund, A.; Reichard, P. The anaerobic ribonucleotide reductase from Lactococcus lactis. Interactions between the two proteins NrdD and NrdG (2001), J. Biol. Chem., 276, 33488-33494.
[Mulliez 1999] Mulliez, E.; Ollagnier-de Choudens, S.; Meier, C.; Cremonini, M.; Luchinat, C.; Trautwein, A.X.; Fontecave, M. Iron-sulfur interconversions in the anaerobic ribonucleotide reductase from Escherichia coli (1999), J. Biol. Inorg. Chem., 4, 614-620.
[Cho 2001] Cho, K.; Himo, F.; Gräslund, A.; Siegbahn, P. The substrate reaction mechanism of class III anaerobic ribonucleotide reductase (2001), J. Phys. Chem. B, 105, 6445-6452.
[Kirdis 2007] Kirdis, E.; Jonsson, I.M.; Kubica, M.; Potempa, J.; Josefsson, E.; Masalha, M.; Foster, S.J.; Tarkowski, A. Ribonucleotide reductase class III, an essential enzyme for the anaerobic growth of Staphylococcus aureus, is a virulence determinant in septic arthritis (2007), Microb. Pathog., 43, 179-188.
[Eliasson 1990] Eliasson, R.; Fontecave, M.; Jornvall, H.; Krook, M.; Pontis, E.; Reichard, P. The anaerobic ribonucleoside triphosphate reductase from Escherichia coli requires S-adenosylmethionine as a cofactor (1990), Proc. Natl. Acad. Sci. USA, 87, 3314-3318.
[Mulliez 1995] Mulliez, E.; Ollagnier, S.; Fontecave, M.; Eliasson, R.; Reichard, P. Formate is the hydrogen donor for the anaerobic ribonucleotide reductase from Escherichia coli (1995), Proc. Natl. Acad. Sci. USA, 92, 8759-8762.